Left side:
- 1-hexadecanoyl-sn-glycero-3-phospho-(1D-myo-inositol) [1-hexadecanoyl-sn--glycero-3-phospho-D-myo-inositol(1−)]: CHEBI:72833; formula C25H48O12P, charge -1; SMILES CCCCCCCCCCCCCCCC(=O)OC[C@@H](O)COP(=O)([O-])O[C@@H]1[C@H](O)[C@H](O)[C@@H](O)[C@H](O)[C@H]1O
- (5Z,8Z,11Z,14Z)-eicosatetraenoyl-CoA [arachidonoyl-CoA(4−)]: CHEBI:57368; formula C41H62N7O17P3S, charge -4; SMILES CCCCC/C=C\C/C=C\C/C=C\C/C=C\CCCC(=O)SCCNC(=O)CCNC(=O)[C@H](O)C(C)(C)COP(=O)([O-])OP(=O)([O-])OC[C@H]1O[C@@H](n2cnc3c(N)ncnc32)[C@H](O)[C@@H]1OP(=O)([O-])[O-]
Right side:
- 1-hexadecanoyl-2-(5Z,8Z,11Z,14Z-eicosatetraenoyl)-sn-glycero-3-phospho-D-myo-inositol [1-hexadecanoyl-2-(5Z,8Z,11Z,14Z-icosatetraenoyl)-sn-glycero-3-phospho-D-myo-inositol(1−)]: CHEBI:72834; formula C45H78O13P, charge -1; SMILES CCCCC/C=C\C/C=C\C/C=C\C/C=C\CCCC(=O)O[C@H](COC(=O)CCCCCCCCCCCCCCC)COP(=O)([O-])O[C@@H]1[C@H](O)[C@H](O)[C@@H](O)[C@H](O)[C@H]1O
- CoA [coenzyme A(4−)]: CHEBI:57287; formula C21H32N7O16P3S, charge -4; SMILES CC(C)(COP(=O)([O-])OP(=O)([O-])OC[C@H]1O[C@@H](n2cnc3c(N)ncnc32)[C@H](O)[C@@H]1OP(=O)([O-])[O-])[C@@H](O)C(=O)NCCC(=O)NCCS
Reaction SMILES (left to right): CCCCCCCCCCCCCCCC(=O)OC[C@@H](O)COP(=O)([O-])O[C@@H]1[C@H](O)[C@H](O)[C@@H](O)[C@H](O)[C@H]1O.CCCCC/C=C\C/C=C\C/C=C\C/C=C\CCCC(=O)SCCNC(=O)CCNC(=O)[C@H](O)C(C)(C)COP(=O)([O-])OP(=O)([O-])OC[C@H]1O[C@@H](N2C=NC3=C2N=CN=C3N)[C@H](O)[C@@H]1OP(=O)([O-])[O-]>>CCCCC/C=C\C/C=C\C/C=C\C/C=C\CCCC(=O)O[C@H](COC(=O)CCCCCCCCCCCCCCC)COP(=O)([O-])O[C@@H]1[C@H](O)[C@H](O)[C@@H](O)[C@H](O)[C@H]1O.CC(C)(COP(=O)([O-])OP(=O)([O-])OC[C@H]1O[C@@H](N2C=NC3=C2N=CN=C3N)[C@H](O)[C@@H]1OP(=O)([O-])[O-])[C@@H](O)C(=O)NCCC(=O)NCCS
Status: approved, chemically balanced.

Enzymes curated in Swiss-Prot (4 proteins, 4 organisms):
- Homo sapiens (Human): LCLAT1, Lysocardiolipin acyltransferase 1 (Q6UWP7; physiological direction left-to-right; experimental; PMID:19075029)
- Danio rerio (Zebrafish) (Brachydanio rerio): lclat1, Lysocardiolipin acyltransferase 1 (Q6NYV8; physiological direction left-to-right; by similarity)
- Gallus gallus (Chicken): LCLAT1, Lysocardiolipin acyltransferase 1 (Q5F3X0; physiological direction left-to-right; by similarity)
- Mus musculus (Mouse): Lclat1, Lysocardiolipin acyltransferase 1 (Q3UN02; physiological direction left-to-right; by similarity)

Literature: PMID:19075029

These participants make up RHEA:35867: 1-hexadecanoyl-sn-glycero-3-phospho-(1D-myo-inositol) + (5Z,8Z,11Z,14Z)-eicosatetraenoyl-CoA = 1-hexadecanoyl-2-(5Z,8Z,11Z,14Z-eicosatetraenoyl)-sn-glycero-3-phospho-D-myo-inositol + CoA
Specific form of: a 1-acyl-sn-glycero-3-phospho-(1D-myo-inositol) + (5Z,8Z,11Z,14Z)-eicosatetraenoyl-CoA = a 1-acyl-2-(5Z,8Z,11Z,14Z-eicosatetraenoyl)-sn-glycero-3-phospho-(1D-myo-inositol) + CoA (RHEA:37015)
